Disease: Goldberg-Shprintzen megacolon syndrome
KEGG disease H00936
Also called: Goldberg-Shprintzen syndrome (GOSHS)
Category: Congenital malformation

Goldberg-Shprintzen megacolon syndrome is a rare disorder caused by inactivating mutations in the kinesin binding protein (KBP) and is characterized by central and enteric nervous system defects. Clinical features of this syndrome include polymicrogyria, mild mental retardation, microcephaly, facial dysmorphisms, and short-segment Hirschsprung disease. The precise function of KBP is largely unclear, but it is required for cell differentiation and neurite development.

Genes
- KBP (kinesin family binding protein)

Classification
- Human diseases in ICD-11 classification > 20 Developmental anomalies > Multiple developmental anomalies or syndromes > LD2F  Syndromes with multiple structural anomalies, without predominant body system involvement

Comment
- For Hirschsprung disease, see H00910.

Cross-references
- ICD-11: LD2F.1Y
- MeSH: C537279
- OMIM: 609460

References
- Brooks AS et al. Homozygous nonsense mutations in KIAA1279 are associated with malformations of the central and enteric nervous systems. Am J Hum Genet 77:120-6 (2005) doi:10.1086/431244
- Alves MM et al. KBP interacts with SCG10, linking Goldberg-Shprintzen syndrome to microtubule dynamics and neuronal differentiation. Hum Mol Genet 19:3642-51 (2010) doi:10.1093/hmg/ddq280
- Lyons DA et al. KBP is essential for axonal structure, outgrowth and maintenance in zebrafish, providing insight into the cellular basis of Goldberg-Shprintzen syndrome. Development 135:599-608 (2008) doi:10.1242/dev.012377
- Fryer AE. Goldberg-Shprintzen syndrome: report of a new family and review of the literature. Clin Dysmorphol 7:97-101 (1998) PMID:9571278
